Regulon: HrcA regulon
Organism: Thermotoga petrophila RKU-1
Source: RegPrecise 3
Regulator type: Transcription factor
Regulation mode: repressor
Size: 10 genes in 5 operons
Method: comparative genomics reconstruction; positions are relative to the first gene's start codon
Biological process: Heat shock response
Effector: Heat shock
Regulator family: HrcA
Regulator locus tag: Tpet_0076
Regulog: HrcA - Thermotogales

Regulated operons:
Operon clpA
  Site: TTATCAAACGTAATATTTGAGTGCTAA at -51 (score 6.6)
  clpA (Tpet_0054): Chaperone protein
Operon TM0370-TM0369
  Site: TTATCAAACGAAAAAAATGATTGCTAA at -49 (score 6.4)
  TM0370 (Tpet_0547): Predicted RecA-like ATPase, COG0467
  TM0369 (Tpet_0548): Conserved hypothetical protein
Operon dnaK-hsp20
  Site: TTATCATTCAAAAGTTTCATTTGCTAT at -179 (score 5.9)
  dnaK (Tpet_0544): Chaperone Hsp70
  hsp20 (Tpet_0543): Chaperone Hsp20
Operon hrcA-grpE-dnaJ
  Site: TTAGCACTCAAAAGAAGGGAGTGCTAA at -30 (score 6.5)
  hrcA (Tpet_0076): Heat shock response regulator, HrcA family
  grpE (Tpet_0077): Heat shock protein
  dnaJ (Tpet_0078): Chaperone Hsp40
Operon groS-groL
  Site: TTAGCAGTCGAACGATGAGAGTGCTAA at -48 (score 6.4)
  groS (Tpet_0416): GroES chaperonin
  groL (Tpet_0415): GroEL chaperonin
